Curated chemical-gene interactions, Comparative Toxicogenomics Database
Organism: Rattus norvegicus

The compound results in increased expression of protein:
- Becn1, Map1lc3b, Nphs2, Wt1 (PMID 30734886)
- Ace2, Agtr2 (PMID 18586661)
- Bcl2, Bcl2l1 (PMID 19114643)
- Ets1, Hif1a (PMID 20228418)
- Hmox1, Vegfa (PMID 21263376)
- Abcc2 (PMID 15652244)
- UGT1A7 (PMID 17686906)

The compound results in decreased expression of protein:
- Bad, Cybb, Ncf2, Nr3c2, Rac1 (PMID 19114643)
- Ace, AGTR1 (PMID 18586661)
- Tgfb1 (PMID 16928621)

The compound results in increased expression of mRNA:
- Ugt1a1, Ugt1a5 (PMID 12818378)
- Abcc2 (PMID 17686906)
- Cyp11b2 (PMID 15218317)
- Cyp3a23-3a1 (PMID 11752103)
- Hmox1 (PMID 21263376)

The compound results in decreased expression of mRNA:
- Abcg5, Abcg8 (PMID 15683829)
- Hsd11b2, Nr3c2 (PMID 17587755)
- Cxcl1 (PMID 21135038)

The compound affects the expression of protein:
- Ace, Ace2 (PMID 30734886)
- Gas6 (PMID 19564549)

The compound results in increased activity of protein:
- Ugt1a1, Ugt1a5 (PMID 12818378)
- UGT1A7 (PMID 17686906)

The compound results in decreased activity of protein:
- Casp3 (PMID 19114643)
- Cyp7a1 (PMID 15652244)

The compound results in decreased expression of protein modified form:
- Agt (PMID 19114643)

The compound binds to protein:
- Ar (PMID 14565775)

The compound results in increased phosphorylation of protein:
- Bad (PMID 19114643)

Interactions in context:
- [Ethinyl Estradiol co-treated with the compound] results in increased expression of ABCC2 protein (PMID 17686906)
- Ketoconazole inhibits the reaction [the compound results in increased expression of ABCC2 mRNA] (PMID 19766108)
- [the compound results in increased expression of ABCC2 protein] which results in increased transport of S-(2,4-dinitrophenyl)glutathione (PMID 19766108)
- [Ethinyl Estradiol co-treated with the compound] results in increased expression of ABCC3 protein (PMID 17686906)
- the compound inhibits the reaction [Aldosterone results in increased activity of ACE protein] (PMID 15932931)
- the compound inhibits the reaction [Aldosterone results in increased expression of ACE mRNA] (PMID 15932931)
- the compound inhibits the reaction [Aldosterone results in increased expression of ACTA2 protein] (PMID 25204689)
- the compound inhibits the reaction [Angiotensin II results in increased expression of ACTA2 mRNA] (PMID 39218321)
- the compound inhibits the reaction [Letrozole results in decreased expression of ADIPOQ protein] (PMID 33359182)
- Dactinomycin promotes the reaction [the compound inhibits the reaction [AGT protein results in increased expression of CTF1 mRNA]] (PMID 23288202)
- the compound inhibits the reaction [AGT protein results in increased expression of CTF1 mRNA] (PMID 23288202)
- [the compound co-treated with Lithium] affects the expression of AQP2 protein (PMID 16159898)
- the compound inhibits the reaction [Testosterone inhibits the reaction [Sorbitol results in increased activity of CASP3 protein]] (PMID 20609311)
- the compound inhibits the reaction [Testosterone inhibits the reaction [Sorbitol results in increased activity of CASP8 protein]] (PMID 20609311)
- the compound inhibits the reaction [Testosterone inhibits the reaction [Sorbitol results in increased activity of CASP9 protein]] (PMID 20609311)
- the compound inhibits the reaction [Aldosterone results in increased expression of CCN2 protein] (PMID 17278980)
- the compound inhibits the reaction [Desoxycorticosterone Acetate affects the localization of CDKN2A protein] (PMID 18504326)
- the compound inhibits the reaction [Desoxycorticosterone Acetate results in increased expression of CDKN2A mRNA] (PMID 18504326)
- the compound inhibits the reaction [Angiotensin II results in increased expression of COL1A1 mRNA] (PMID 39218321)
- the compound inhibits the reaction [Angiotensin II results in increased expression of COL3A1 mRNA] (PMID 39218321)
- [[Dexamethasone co-treated with the compound] results in increased abundance of Glucocorticoids] which results in increased activity of CS protein (PMID 1328298)
- the compound inhibits the reaction [Isoproterenol results in increased expression of CTF1 mRNA] (PMID 23288202)
- the compound inhibits the reaction [Isoproterenol results in increased expression of CTF1 protein] (PMID 23288202)
- NR1I2 protein promotes the reaction [the compound results in increased expression of CYP3A23-3A1 mRNA] (PMID 11752103)
- the compound inhibits the reaction [Letrozole results in decreased secretion of FSHB protein] (PMID 31295448)
- the compound inhibits the reaction [Aldosterone results in increased expression of GAS6 protein] (PMID 19564549)
- the compound inhibits the reaction [Aldosterone results in increased expression of GCLC protein] (PMID 24512358, 25204689)
- the compound inhibits the reaction [Letrozole results in increased activity of GGT1 protein] (PMID 37328115)
- the compound inhibits the reaction [Letrozole results in decreased expression of GSR protein] (PMID 31295448)
- the compound inhibits the reaction [Angiotensin II results in decreased expression of HMOX1 mRNA] (PMID 39218321)
- [the compound co-treated with Lisinopril] inhibits the reaction [Doxorubicin results in increased expression of HPSE protein] (PMID 19429930)
- the compound inhibits the reaction [Aldosterone results in increased expression of HPSE mRNA] (PMID 19429930)
- the compound inhibits the reaction [Aldosterone results in increased expression of HPSE protein] (PMID 19429930)
- the compound inhibits the reaction [Doxorubicin results in increased expression of HPSE protein] (PMID 19429930)
- the compound inhibits the reaction [Aldosterone results in increased expression of IL18 mRNA] (PMID 18660453)
- the compound inhibits the reaction [Letrozole results in increased expression of IL6 protein] (PMID 33359182)
- the compound inhibits the reaction [Letrozole results in increased secretion of IL6 protein] (PMID 37328115)
- the compound inhibits the reaction [Letrozole results in increased expression of INS1 protein] (PMID 33359182)
- the compound inhibits the reaction [Aldosterone results in increased phosphorylation of JAK2 protein] (PMID 15932931)
- the compound inhibits the reaction [Letrozole results in increased activity of LDHA protein] (PMID 37328115)
- the compound inhibits the reaction [Letrozole results in increased secretion of LHB protein] (PMID 31295448)
- the compound inhibits the reaction [Angiotensin II results in increased expression of MMP2 mRNA] (PMID 39218321)
- the compound inhibits the reaction [Trinitrobenzenesulfonic Acid results in increased activity of MPO protein] (PMID 24101390)
- the compound inhibits the reaction [[Aldosterone co-treated with Sodium Chloride co-treated with Potassium Chloride] results in increased expression of MT1A protein] (PMID 17616752)
- the compound inhibits the reaction [Aldosterone results in increased expression of MT1A mRNA] (PMID 19333130)
- the compound inhibits the reaction [Aldosterone results in increased expression of MTF1 mRNA] (PMID 19333130)
- the compound inhibits the reaction [Aldosterone results in increased expression of MTF1 protein] (PMID 19333130)
- the compound inhibits the reaction [Aldosterone results in increased activity of NFE2L2 protein] (PMID 25204689)
- the compound inhibits the reaction [Angiotensin II results in decreased expression of NFE2L2 mRNA] (PMID 39218321)
- the compound inhibits the reaction [Letrozole results in increased expression of NLRP3 protein] (PMID 37328115)
- the compound inhibits the reaction [Aldosterone results in increased expression of NPPA mRNA] (PMID 19966502)
- the compound inhibits the reaction [Isoproterenol results in increased expression of NPPA mRNA] (PMID 23288202)
- the compound inhibits the reaction [Phenylephrine results in increased expression of NPPA mRNA] (PMID 19966502)
- the compound inhibits the reaction [Phenylephrine results in increased localization of NR3C2 protein] (PMID 19966502)
- the compound inhibits the reaction [Letrozole results in increased expression of and results in increased secretion of PCSK9 protein] (PMID 37328115)
- the compound inhibits the reaction [POMC protein modified form results in decreased abundance of Potassium] (PMID 10100081)
- the compound inhibits the reaction [POMC protein modified form results in increased abundance of Sodium] (PMID 10100081)
- the compound inhibits the reaction [Letrozole results in increased expression of PRL protein] (PMID 33359182)
- the compound inhibits the reaction [Aldosterone results in increased expression of SGK1 mRNA] (PMID 19429930)
- the compound inhibits the reaction [Letrozole results in decreased secretion of SHBG protein] (PMID 37328115)
- the compound inhibits the reaction [Aldosterone results in increased activity of SLC12A2 protein] (PMID 12668585)
- the compound inhibits the reaction [Aldosterone results in increased expression of SLC30A1 mRNA] (PMID 19333130)
- the compound inhibits the reaction [Aldosterone results in increased expression of SLC39A1 mRNA] (PMID 19333130)
- the compound inhibits the reaction [[Aldosterone co-treated with Sodium Chloride co-treated with Potassium Chloride] results in decreased activity of SOD1 protein] (PMID 17616752)
- the compound inhibits the reaction [[Aldosterone co-treated with Sodium Chloride co-treated with Potassium Chloride] results in increased activity of SOD1 protein] (PMID 17616752)
- the compound inhibits the reaction [Aldosterone results in increased activity of SOD1 protein] (PMID 19333130)
- the compound inhibits the reaction [Aldosterone results in increased expression of TGFB1 mRNA] (PMID 25204689)
- the compound inhibits the reaction [Aldosterone results in increased secretion of TGFB1 protein] (PMID 15130897)
- the compound inhibits the reaction [Angiotensin II results in increased expression of TGFB1 mRNA] (PMID 39218321)
- the compound inhibits the reaction [[Desoxycorticosterone co-treated with Sodium Chloride, Dietary] results in increased expression of TNC mRNA] (PMID 21135038)
- the compound inhibits the reaction [Letrozole results in increased expression of TNF protein] (PMID 33359182)
- [Ethinyl Estradiol co-treated with the compound] results in increased activity of UGT1A7 protein (PMID 17686906)
- [Ethinyl Estradiol co-treated with the compound] results in increased expression of UGT1A7 protein (PMID 17686906)

Effects on cell and tissue processes:
- the compound inhibits the reaction [Testosterone inhibits the reaction [Sorbitol results in increased apoptotic DNA fragmentation]], in Embryo, Mammalian, Heart, Myocytes, Cardiac, Cell Line (PMID 20609311)
- the compound inhibits the reaction [Aldosterone results in increased apoptotic process], in Podocytes, Cells, Cultured (PMID 19590239)
- the compound results in decreased apoptotic process, in Heart Ventricles (PMID 17587755)
- the compound results in decreased apoptotic process, in Aorta (PMID 19114643)
- the compound results in increased autophagy, in Podocytes (PMID 30734886)
- the compound inhibits the reaction [Aldosterone results in increased cellular response to DNA damage stimulus], in Liver (PMID 25204689)
- the compound inhibits the reaction [Letrozole results in decreased cholesterol homeostasis], in Plasma (PMID 31295448)
- the compound inhibits the reaction [[Letrozole results in decreased cholesterol homeostasis] which results in increased abundance of Cholesterol], in Plasma (PMID 31295448)
- the compound inhibits the reaction [[Letrozole affects cholesterol metabolic process] which results in increased abundance of Cholesterol], in Plasma (PMID 33359182)
- the compound inhibits the reaction [[Letrozole affects fatty acid metabolic process] which results in increased abundance of Fatty Acids, Nonesterified], in Plasma (PMID 33359182)
- the compound inhibits the reaction [Letrozole affects glutathione metabolic process], in Blood, Plasma, Liver (PMID 37328115)
- the compound inhibits the reaction [[Letrozole affects glutathione metabolic process] which results in decreased abundance of Glutathione], in Plasma (PMID 33359182)
- the compound inhibits the reaction [Letrozole results in decreased glutathione peroxidase activity], in Plasma (PMID 33359182)
- the compound inhibits the reaction [Letrozole affects granulosa cell development], in Granulosa Cells (PMID 33359182)
- the compound inhibits the reaction [[Letrozole affects lipid catabolic process] which results in increased abundance of Malondialdehyde], in Plasma (PMID 33359182)
- the compound inhibits the reaction [Aldosterone results in increased MAPK cascade], in Podocytes, Cells, Cultured (PMID 19590239)
- the compound results in decreased membrane lipid catabolic process, in Aorta (PMID 19114643)
- the compound results in increased monoatomic ion transport, in Heart Ventricles, Myocytes, Cardiac (PMID 18414392)
- the compound inhibits the reaction [Letrozole results in increased negative regulation of nitric oxide biosynthetic process], in Plasma (PMID 31295448)
- the compound inhibits the reaction [Letrozole results in increased negative regulation of ovarian follicle development], in Ovarian Follicle (PMID 31295448)
- the compound inhibits the reaction [Angiotensin II results in increased negative regulation of superoxide dismutase activity], in Heart, Fibroblasts (PMID 39218321)
- the compound inhibits the reaction [Trinitrobenzenesulfonic Acid results in increased neutrophil migration], in Colon (PMID 24101390)
- the compound inhibits the reaction [Trinitrobenzenesulfonic Acid results in increased neutrophil migration], in Ileum (PMID 24101390)
- the compound inhibits the reaction [Letrozole affects ovarian follicle development], in Ovarian Follicle (PMID 33359182)
- the compound inhibits the reaction [Angiotensin II results in increased positive regulation of apoptotic process], in Heart, Fibroblasts (PMID 39218321)
- the compound inhibits the reaction [Letrozole results in increased positive regulation of cholesterol biosynthetic process], in Liver (PMID 37328115)
- the compound inhibits the reaction [Letrozole results in increased positive regulation of insulin secretion], in Plasma (PMID 31295448)
- the compound inhibits the reaction [Angiotensin II results in increased positive regulation of lipid catabolic process], in Heart, Fibroblasts (PMID 39218321)
- the compound inhibits the reaction [Letrozole results in increased positive regulation of lipid catabolic process], in Blood, Plasma, Liver (PMID 37328115)
- the compound inhibits the reaction [Letrozole results in increased positive regulation of NLRP3 inflammasome complex assembly], in Liver (PMID 37328115)
- the compound inhibits the reaction [Angiotensin II results in increased positive regulation of response to oxidative stress], in Heart, Fibroblasts (PMID 39218321)
- benzamil inhibits the reaction [[[Dexamethasone co-treated with the compound] results in increased abundance of Glucocorticoids] which results in increased positive regulation of sodium ion transport], in Kidney Tubules, Collecting, Cells, Cultured (PMID 1328298)
- Colchicine inhibits the reaction [[[Dexamethasone co-treated with the compound] results in increased abundance of Glucocorticoids] which results in increased positive regulation of sodium ion transport], in Kidney Tubules, Collecting, Cells, Cultured (PMID 1328298)
- Cycloheximide inhibits the reaction [[[Dexamethasone co-treated with the compound] results in increased abundance of Glucocorticoids] which results in increased positive regulation of sodium ion transport], in Kidney Tubules, Collecting, Cells, Cultured (PMID 1328298)
- [[Dexamethasone co-treated with the compound] results in increased abundance of Glucocorticoids] which results in increased positive regulation of sodium ion transport, in Kidney Tubules, Collecting, Cells, Cultured (PMID 1328298)
- the compound inhibits the reaction [Letrozole results in increased positive regulation of testosterone secretion], in Plasma (PMID 31295448)
- the compound inhibits the reaction [Letrozole results in increased positive regulation of testosterone secretion], in Blood, Plasma (PMID 37328115)
- the compound inhibits the reaction [Aldosterone results in increased reactive nitrogen species metabolic process], in Liver (PMID 25204689)
- the compound results in decreased regulation of blood pressure, in Cardiovascular System (PMID 17984673, 18586661, 19633453)
- the compound inhibits the reaction [Letrozole results in decreased response to insulin], in Plasma (PMID 31295448)
- the compound results in decreased response to oxidative stress, in Heart Ventricles (PMID 18586661)
- the compound results in decreased response to oxidative stress, in Heart Ventricles, Myocytes, Cardiac (PMID 18414392)
- the compound inhibits the reaction [Trinitrobenzenesulfonic Acid results in increased superoxide anion generation], in Colon (PMID 24101390)
- the compound inhibits the reaction [Trinitrobenzenesulfonic Acid results in increased superoxide anion generation], in Ileum (PMID 24101390)
- the compound inhibits the reaction [[Letrozole affects testosterone biosynthetic process] which results in increased abundance of Testosterone], in Plasma (PMID 33359182)
- the compound inhibits the reaction [Letrozole results in decreased triglyceride homeostasis], in Plasma (PMID 31295448)
- the compound inhibits the reaction [[Letrozole results in decreased triglyceride homeostasis] which results in increased abundance of Triglycerides], in Plasma (PMID 31295448)
- the compound inhibits the reaction [[Letrozole affects triglyceride metabolic process] which results in increased abundance of Triglycerides], in Plasma (PMID 33359182)
- the compound results in decreased vasoconstriction, in Cardiovascular System (PMID 18586661)

Compound: Spironolactone (MeSH D013148)
